gypsogenate (cpd25696) in ModelSEED biochemistry

formula C30H44O5, charge -2, mass 486.0; SMILES CC1(C)CC[C@]2(C(=O)[O-])CC[C@]3(C)C(=CCC4[C@@]5(C)CC[C@H](O)[C@@](C)(C(=O)[O-])C5CC[C@]43C)C2C1; InChIKey PAIBKVQNJKUVCE-ZOLGAAHRSA-L

Synonyms: gypsogenic acid

MetaCyc CPD-9474

Formed in:
- 3 O2 + Caryophyllin + 3 Reduced flavin <=> 4 H2O + 4 H+ + 3 Flavin + gypsogenate (rxn42880)
Consumed in:
- gypsogenate + UDP-GLUCOSE <=> UDP + gypsogenate-28-beta-D-glucoside (rxn25304, EC 2.4.1.-)
- UDP-glucose + gypsogenate <=> UDP + gypsogenate-28-beta-D-glucoside (rxn37393, EC 2.4.1.-)